Candidate Homo sapiens genes, from OCR of the figure and alias matching: ITPR2, ITPR1, ITPR3, MEF2C, SMYD1

Caption: Type-specific roles of inositol trisphosphate receptors (IP3R) for cardiovascular development. Redundant roles of IP3R1 and IP3R2 in the development of atrioventricular cushion via calcineurin/NFATc signaling, and redundant roles of IP3R1 and IP3R3 in the development of the right ventricle and outflow tract via the Mef2c-Smyd1 pathway, and in the development of the extra-embryonic vessels of the placenta, allantois, and yolk sac are shown.
Paper: Genetic and Cellular Interaction During Cardiovascular Development Implicated in Congenital Heart Diseases. Kazuki Kodo, et al. Front Cardiovasc Med. 2021;8:653244. PMC8007765, F2
Pathway figure: Type-specific roles of inositol trisphosphate receptors (IP3R) for cardiovascular development
